MNXR191355: reaction in the MetaNetX namespace

Reaction: 2-oxoglutarate (MNXM1368744) + H(+) (MNXM1) + cathinone (MNXM3559) = 1-phenyl-1,2-propanedione (MNXM4241) + L-glutamate (MNXM741173)
Mass and charge balanced.
EC numbers: 2.6.1

The same reaction in each source database:
- MetaCyc RXN-9338: L-glutamate + 1-phenyl-1,2-propanedione <=> 2-oxoglutarate + (S)-cathinone
